# Rhodomycin D
KEGG compound C12426

[Properties]
  Formula: C28H31NO11
  Exact mass: 557.1897
  Mol weight: 557.54

[Reactions]
  epsilon-Rhodomycinone + dTDP-beta-L-daunosamine <=> Rhodomycin D + dTDP (R06684, EC 2.4.1.-)
  Rhodomycin D + H2O <=> 10-Carboxy-13-deoxycarminomycin + Methanol (R06685)

[Pathways]
  Biosynthesis of type II polyketide products (map01057)
  Biosynthesis of secondary metabolites (map01110)

[Classification]
  Lipids > PK  Polyketides > PK13 Aromatic polyketides > PK1305 Anthracyclinones

[Cross-references]
  PubChem: 582816
  ChEBI: 32096
  NIKKAJI: J2.783.379I
